Pathway figure: Crucial role of miRNAs in coordinating vast prostate cancer (PC) metabolic processes
Paper: Non-Coding RNAs in Castration-Resistant Prostate Cancer: Regulation of Androgen Receptor Signaling and Cancer Metabolism. Jing-Wen Shih, et al. Int J Mol Sci. 2015 Dec;16(12):28943-28978. PMC4691085, F2
Possible Homo sapiens genes, matched automatically to the figure's text: PGD, G6PD, FASN, HMGCR, TKT, MIR342, GLS

Caption: The crucial role of miRNAs in coordinating vast prostate cancer (PC) metabolic processes. A number of miRNAs can reprogram PC metabolism by fine-tuning expressions of metabolic enzymes, and their regulators and signaling pathways. The steps affected by miRNAs are labelled by red circular arrows. Metabolites, metabolic enzymes, and transcription factors are indicated in black, blue, and green, respectively. All of the metabolic pathways are labeled with orange in bold. Black arrows indicate the direction of metabolite conversion, whereas green arrows point out the miRNAs or metabolic enzymes affected by the transcription factors. 3PG, 3-phosphoglyceric acid; α-KG, α-ketoglutarate; COX-2, cyclooxygenase-2; Δ1-pyyroline-5-carboxylate; FASN, fatty acid synthase; G6P, glucose-6-phosphate; G6PD, glucose-6-phosphate dehydrogenase; GLS, glutaminase; GPX2, glutathione peroxidase-2; GS, glutamine synthetase; GSA, glutamic-γ-semialdehyde; HMGCR, 3-hydroxy-3-methylglutaryl CoA reductase; MnSOD, manganese superoxide dismutase; NRF2, nuclear factor erythroid-2-related factor 2; P5C, Δ1-pyyroline-5-carboxylate; PGD, 6-phosphogluconate dehydrogenase; PGE2, prostaglandin E2; POX/PRODH, proline oxidase/proline dehydrogenase; PPARA, peroxisome proliferator-activated receptor α; PPP, pentose phosphate pathway; PYCR, P5C reductase; SREBP-1, sterol regulatory element binding protein 1; SREBP-2, sterol regulatory element binding protein 2; TCA, tricarboxylic acid; TKT, transketolase; TrxR2, thioredoxin reductase-2.
